Cinobufagin-induced effects on hepatocellular carcinoma Huh-7 cells with mutant p53
The anticancer effects of cinobufagin on hepatocellular carcinoma Huh-7 cells are associated with activation of the p73 signaling pathway. Lei Zhao, et al. Mol Med Rep. 2019 May;19(5):4119-4128. PMC6471725, F6

Schematic diagram of cinobufagin-induced effects on hepatocellular carcinoma Huh-7 cells with mutant p53. Cinobufagin inhibits the viability, arrests the cell cycle and induces the apoptosis of Huh-7 cells by inhibiting AURKA and p53 signaling, and activating p73 signaling. AURKA, aurora kinase A; Bax, Bcl-2-associated X protein; Bcl-2, B-cell lymphoma 2; CDK1, cyclin-dependent kinase 1; hnRNPK, heterogeneous nuclear ribonucleoprotein K; NKA, Na+/K+-ATPase; Noxa, phorbol-12-myristate-13-acetate-induced protein 1; p, phosphorylated; PCNA, proliferating cell nuclear antigen; Puma, p53 upregulated modulator of apoptosis.

Text mining of the figure suggests these Homo sapiens genes: CDK1, PCNA, CCNB1, AURKA, HNRNPK, BAX
